Operon: tatAY to tatCY operon
Species: Bacillus subtilis 168
Database: SubtiWiki

Genes in order:
1. tatAY (BSU_05980): component of the twin-arginine translocation pathway
2. tatCY (BSU_05990): component of the twin-arginine translocation pathway
